# Foveolar cells
Organism: Homo sapiens
Source: PanglaoDB, cell type

Members (24):
1. AKR1B10, ANXA10, CLDN18, CLPS, FOXQ1, GKN1, GKN2, GSTA1, IL33, KRT20, LGALS2, LGALS4, MUC1, MUC5AC, PGC, PLA2G1B, PSCA, PTGR1, Q32M21, Q4KL71, Q9CQK8, SULT1C2, TFF1, TFF2